Cefetamet (USAN/INN)
KEGG drug D03424

Properties
- Formula: C14H15N5O5S2
- Exact mass: 397.0515
- Mol weight: 397.43

Efficacy
- Antibacterial (veterinary), Cell wall biosynthesis inhibitor

Targets
- penicillin binding protein

Pathways of the targets
- Peptidoglycan biosynthesis (ko00550)

Class
- Antibacterial
- DG01710  beta-Lactam antibiotic
- DG01714  Cephalosporin skeleton group
- DG01488  Cephem
- DG01776  Third-generation cephalosporin
- DG01804  Oxyimino beta-lactam

Classification
- Anatomical Therapeutic Chemical (ATC) classification > J ANTIINFECTIVES FOR SYSTEMIC USE > J01 ANTIBACTERIALS FOR SYSTEMIC USE > J01D OTHER BETA-LACTAM ANTIBACTERIALS > J01DD Third-generation cephalosporins > J01DD10 Cefetamet
- Drug groups > Antibacterial > DG01710  beta-Lactam antibiotic > DG01714  Cephalosporin skeleton group > DG01488  Cephem > DG00579  Cefetamet
- Drug groups > Antibacterial > DG01776  Third-generation cephalosporin > DG00579  Cefetamet
- Drug groups > Antibacterial > DG01804  Oxyimino beta-lactam > DG00579  Cefetamet
- Antimicrobials > Antibacterials > Cell wall biosynthesis inhibitor, beta-lactam > Third-generation cephalosporin

Comment
- ATC code: J01DD10
- Chemical structure group: DG00579

Cross-references
- CAS: 65052-63-3
- PubChem: 17397564
- ChEBI: 135629
- LigandBox: D03424
- J-GLOBAL: J23.711F
